Ortholog: sushi domain-containing protein 1
KEGG ortholog K23819
Symbol: SUSD1

[Functional classification]
- KEGG Orthology (KO) > Brite Hierarchies > Protein families: signaling and cellular processes > Domain-containing proteins not elsewhere classified
- Domain-containing proteins not elsewhere classified > Other domain-containing proteins > Sushi domain-containing proteins

[Genes in model organisms]
- Homo sapiens (human): SUSD1
- Mus musculus (house mouse): Susd1
- Rattus norvegicus (rat): Susd1
- Danio rerio (zebrafish): susd1

[References]
- Schymick JC et al. Genome-wide genotyping in amyotrophic lateral sclerosis and neurologically normal controls: first stage analysis and public release of data. Lancet Neurol 6:322-8 (2007) doi:10.1016/S1474-4422(07)70037-6
- Lewandrowski U et al. Elucidation of N-glycosylation sites on human platelet proteins: a glycoproteomic approach. Mol Cell Proteomics 5:226-33 (2006) doi:10.1074/mcp.M500324-MCP200
